Organism: Gluconobacter oxydans (strain 621H) (Gluconobacter suboxydans)

Member: 6-phosphogluconate dehydrogenase, NAD(+)-dependent, decarboxylating, gene GOX1705, UniProt G5EBD7, EC 1.1.1.343
  6-phospho-D-gluconate + NAD(+) = D-ribulose 5-phosphate + CO2 + NADH [RHEA:33023] PMID:20676631
  Evidence for the pathway: curator inference (PMID:20676631)

Sub-pathway: D-ribose 5-phosphate from D-ribulose 5-phosphate (non-oxidative stage)
Step 1 of 1: Ribose-5-phosphate isomerase A, gene rpiA (GOX1708), UniProt Q5FQ98, EC 5.3.1.6
  aldehydo-D-ribose 5-phosphate = D-ribulose 5-phosphate [RHEA:14657]
  Function: Catalyzes the reversible conversion of ribose-5-phosphate to ribulose 5-phosphate.
  Evidence for the pathway: by sequence model

Sub-pathway: D-ribulose 5-phosphate from D-glucose 6-phosphate (oxidative stage)
Step 1 of 3: Glucose-6-phosphate 1-dehydrogenase, gene zwf (GOX0145), UniProt Q5FUK8, EC 1.1.1.49
  D-glucose 6-phosphate + NADP(+) = 6-phospho-D-glucono-1,5-lactone + NADPH + H(+) [RHEA:15841] PMID:20676631
  Function: Catalyzes the oxidation of glucose 6-phosphate to 6-phosphogluconolactone.
  Evidence for the pathway: curator inference (PMID:20676631)

Pathway: pentose phosphate pathway (carbohydrate degradation) in Gluconobacter oxydans (strain 621H) (Gluconobacter suboxydans).
